Yaf2 (MGI:MGI:1914307)
Organism: Mus musculus
Type: Gene Ontology causal activity model

Annotated activities:
- Yaf2 has protein binding; input Yy1 [physical interaction: PMID 21530438]
- Yaf2 has protein binding; input Zfp42 [physical interaction: PMID 21530438]
Other statements:
- Yaf2 (located in nucleus) [direct assay: PMID 14557078]